Organism: Homo sapiens
Source: UniProt tissue, tissue

Members (6):
CRIPTO, DAPK1, HUWE1, KAAG1, MIA2, SCAF1

Category: Colorectal carcinomas